Organism: Homo sapiens

Regulation collected from pathway and interaction resources:
NFYA (Nuclear transcription factor Y subunit alpha) activates [this gene product] [SPIKE; PMID 16671893]
SP1 (Transcription factor Sp1) activates [this gene product] [SPIKE; PMID 16671893]
FOS (Protein c-Fos) induces transcription of [this gene product] [ExTRI, NTNU.Curated; PMID 18923650]
JUN (Transcription factor Jun) induces transcription of [this gene product] [ExTRI, NTNU.Curated; PMID 18923650]
SMARCA4 (SWI/SNF-related matrix-associated actin-dependent regulator of chromatin subfamily A member 4) regulates transcription of [this gene product] [PAZAR; PMID 19505939]
SP1 (Transcription factor Sp1) induces transcription of [this gene product] [DoRothEA-A, ExTRI, GEREDB, HTRI, HTRIdb, TRRUST, DoRothEA confidence A; PMID 16671893]
SP3 (Transcription factor Sp3) induces transcription of [this gene product] [DoRothEA-A, ExTRI, HTRI, HTRIdb, TRRUST, DoRothEA confidence A; PMID 16671893]
Binding partners, no direction known: [this gene product] [HINT, HuRI, IntAct; PMID 33971157, 25416956, 32296183]

Intercellular roles and location: intracellular, receptor

Target: PADI3
Identifier: Q9ULW8
Protein name: Protein-arginine deiminase type-3